A human disease entry

Genes
RRM2B (ribonucleotide reductase regulatory TP53 inducible subunit M2B)

This disease is Rod-cone dystrophy, sensorineural deafness, and Fanconi-type renal dysfunction.
KEGG disease H02910
Category: Congenital malformation

Rod-cone dystrophy, sensorineural deafness, and Fanconi-type renal dysfunction (RCDFRD) is a rare autosomal recessive syndrome affecting kidneys, eyes, and ears. It has been reported that mutations in RRM2B cause this syndrome. RRM2B encodes a subunit of ribonucleotide reductase, playing an essential role in dNTP supply for DNA replication and repair, and mitochondrial DNA synthesis.

Classification
Human diseases in ICD-11 classification > 20 Developmental anomalies > Multiple developmental anomalies or syndromes > LD2F  Syndromes with multiple structural anomalies, without predominant body system involvement

Cross-references
ICD-11: LD2F.Y
MeSH: C564829
OMIM: 268315

References
Beighton P et al. Rod-cone dystrophy, sensorineural deafness, and renal dysfunction: an autosomal recessive syndrome? Am J Med Genet 47:832-6 (1993) PMID:8279480
Roberts L et al. Renal dysfunction, rod-cone dystrophy, and sensorineural hearing loss caused by a mutation in RRM2B. Hum Mutat 41:1871-1876 (2020) doi:10.1002/humu.24094
